Pyridoxal phosphatase

Organism: not recorded

Subunits
Pyridoxal (pyridoxine, vitamin B6) phosphatase (pdxp, UniProt B3DI21)
Phosphatase, orphan 2 (phospho2, UniProt A9JRB9)

Reactions catalysed
Pyridoxal 5'-phosphate + Water => Pyridoxal + Phosphate
Pyridoxine 5'-phosphate + Water => Pyridoxine + Phosphate
Pyridoxamine 5'-phosphate + Water => Pyridoxamine + Phosphate